MNXR163513: 4-hydroxybenzoate:[acyl-carrier protein] ligase (AMP-forming)

Reaction: diphosphate + AMP + 4-Hydroxybenzoyl-[acp] = 4-hydroxybenzoate + ATP + Acyl-carrier protein
Not balanced or not checked.
Compounds:
- diphosphate (MNXM11; chebi:33019), HO7P2, charge -3, SMILES [H]OP(=O)([O-])OP(=O)([O-])[O-]
- AMP (MNXM728294; chebi:456215), C10H12N5O7P, charge -2, SMILES NC1=NC=NC2=C1N=CN2[C@@H]1O[C@H](COP(=O)([O-])[O-])[C@@H](O)[C@H]1O
- 4-Hydroxybenzoyl-[acp] (MNXM743674; keggC:C21505), C7H5O2S*, charge 0, SMILES [*]SC(=O)C1=CC=C(O)C=C1
- 4-hydroxybenzoate (MNXM164; chebi:17879), C7H5O3, charge -1, SMILES O=C([O-])C1=CC=C(O)C=C1
- ATP (MNXM3; chebi:30616), C10H12N5O13P3, charge -4, SMILES NC1=NC=NC2=C1N=CN2[C@@H]1O[C@H](COP(=O)([O-])OP(=O)([O-])OP(=O)([O-])[O-])[C@@H](O)[C@H]1O
- Acyl-carrier protein (MNXM740694; keggC:C00229), H4S*, charge 0, SMILES [H]S[*]([H])([H])[H]
EC numbers: 6.2.1.50 (4-hydroxybenzoate adenylyltransferase FadD22)

The same reaction in each source database:
- KEGG R11872 (4-hydroxybenzoate:[acyl-carrier protein] ligase (AMP-forming)): ATP + 4-Hydroxybenzoate + Acyl-carrier protein <=> AMP + Diphosphate + 4-Hydroxybenzoyl-[acp]
